Acetaminophen (part 5 of 20)
Mus musculus, Comparative Toxicogenomics Database, MeSH D000082

- MST1R protein affects the reaction [Acetaminophen results in increased expression of CCL2 mRNA] (PMID 22575169)
- nuciferine inhibits the reaction [Acetaminophen results in increased expression of CCL2 mRNA] (PMID 37107324)
- [Ozone co-treated with Acetaminophen] results in increased expression of CCL2 protein (PMID 20123758)
- Ozone inhibits the reaction [Acetaminophen results in increased expression of CCL2 mRNA] (PMID 20123758)
- P2RX1 protein affects the reaction [Acetaminophen results in increased expression of CCL2 mRNA] (PMID 37046119)
- P2RX1 protein affects the reaction [Acetaminophen results in increased expression of CCL2 protein] (PMID 37046119)
- PTGES2 protein promotes the reaction [Acetaminophen results in increased expression of CCL2 mRNA] (PMID 31444509)
- Rotenone inhibits the reaction [Acetaminophen results in increased expression of CCL2 mRNA] (PMID 30099449)
- saikosaponin D inhibits the reaction [Acetaminophen results in increased expression of CCL2 mRNA] (PMID 25265579)
- sappanone A inhibits the reaction [Acetaminophen results in increased expression of CCL2 mRNA] (PMID 36126895)
- TNFRSF1A protein promotes the reaction [Acetaminophen results in increased expression of CCL2 mRNA] (PMID 14550746, 14557383)
- TNFRSF1A protein promotes the reaction [Acetaminophen results in increased expression of CCL2 protein] (PMID 14557383)
- vadimezan affects the reaction [P2RX1 protein affects the reaction [Acetaminophen results in increased expression of CCL2 mRNA]] (PMID 37046119)
- vadimezan affects the reaction [P2RX1 protein affects the reaction [Acetaminophen results in increased expression of CCL2 protein]] (PMID 37046119)
- LGALS3 protein affects the reaction [Acetaminophen results in increased expression of CCL20 mRNA] (PMID 22461450)
- IFNG protein promotes the reaction [Acetaminophen results in increased expression of CCL3 mRNA] (PMID 12153990)
- KLRB1C protein promotes the reaction [Acetaminophen results in increased expression of CCL3 mRNA] (PMID 15578514)
- TNFRSF1A protein promotes the reaction [Acetaminophen results in increased expression of CCL3 mRNA] (PMID 14557383)
- TNFRSF1A protein promotes the reaction [Acetaminophen results in increased expression of CCL3 protein] (PMID 14557383)
- CCR2 protein affects the reaction [Acetaminophen results in increased expression of CCL7 protein] (PMID 11981759)
- MAP3K5 protein affects the reaction [Acetaminophen results in increased expression of CCL7 mRNA] (PMID 18700144)
- PANX1 gene mutant form promotes the reaction [Acetaminophen results in increased expression of CCN1 mRNA] (PMID 29246445)
- NOS2 protein inhibits the reaction [Acetaminophen results in increased expression of CCN2 mRNA] (PMID 12392966)
- PANX1 gene mutant form inhibits the reaction [Acetaminophen results in increased expression of CCN2 mRNA] (PMID 29246445)
- TNFRSF1A protein affects the reaction [Acetaminophen results in increased expression of CCN2 mRNA] (PMID 14550746)
- Acetaminophen affects the reaction [PRKN gene mutant form affects the expression of CCND1 protein] (PMID 25752611)
- Acetaminophen promotes the reaction [[CCND1 protein binds to and results in increased activity of CDK4 protein] which results in increased phosphorylation of RB1 protein] (PMID 28123000)
- Canertinib inhibits the reaction [Acetaminophen promotes the reaction [[CCND1 protein binds to and results in increased activity of CDK4 protein] which results in increased phosphorylation of RB1 protein]] (PMID 28123000)
- Canertinib inhibits the reaction [Acetaminophen results in increased expression of CCND1 protein] (PMID 28123000)
- [cobra venom factor co-treated with Acetaminophen] results in increased expression of CCND1 mRNA (PMID 22319198)
- PPARA protein affects the reaction [Acetaminophen results in increased expression of CCND1 mRNA] (PMID 12958197)
- PPARA protein affects the reaction [Acetaminophen results in increased expression of CCND1 protein] (PMID 12958197)
- Resveratrol inhibits the reaction [Acetaminophen results in decreased expression of CCND1 protein] (PMID 25956474)
- schizandrol B promotes the reaction [Acetaminophen results in increased expression of CCND1 protein] (PMID 25319358)
- SERPINE1 protein affects the reaction [Acetaminophen results in increased expression of CCND1 mRNA] (PMID 18469330)
- SRT1720 promotes the reaction [Acetaminophen results in increased expression of CCND1 protein] (PMID 28827156)
- YAP1 gene mutant form promotes the reaction [Acetaminophen results in increased expression of CCND1 protein] (PMID 34546377)
- [Clofibrate co-treated with Acetaminophen] affects the expression of CCND3 mRNA (PMID 17585979)
- PPARA affects the reaction [[Clofibrate co-treated with Acetaminophen] affects the expression of CCND3 mRNA] (PMID 17585979)
- [Clofibrate co-treated with Acetaminophen] affects the expression of CCNI mRNA (PMID 17585979)
- PPARA affects the reaction [[Clofibrate co-treated with Acetaminophen] affects the expression of CCNI mRNA] (PMID 17585979)
- CCR2 protein affects the reaction [Acetaminophen results in increased expression of CXCL1 protein] (PMID 11981759)
- CCR2 protein affects the reaction [Acetaminophen results in increased expression of TNF protein] (PMID 11981759)
- CCR2 protein affects the susceptibility to Acetaminophen (PMID 18713872)
- MST1R protein affects the reaction [Acetaminophen results in increased expression of CCR2 mRNA] (PMID 22575169)
- CCR5 protein results in increased susceptibility to Acetaminophen (PMID 24770590)
- [Clofibrate co-treated with Acetaminophen] affects the expression of CCS mRNA (PMID 17585979)
- PANX1 gene mutant form inhibits the reaction [Acetaminophen results in decreased expression of CCS mRNA] (PMID 29246445)
- PPARA affects the reaction [[Clofibrate co-treated with Acetaminophen] affects the expression of CCS mRNA] (PMID 17585979)
- [Clofibrate co-treated with Acetaminophen] affects the expression of CD151 mRNA (PMID 17585979)
- PANX1 gene mutant form inhibits the reaction [Acetaminophen results in increased expression of CD151 mRNA] (PMID 29246445)
- PPARA affects the reaction [[Clofibrate co-treated with Acetaminophen] affects the expression of CD151 mRNA] (PMID 17585979)
- [(4-(((2-(3-fluoro-4-(trifluoromethyl)phenyl)-4-methyl-1,3-thiazol-5-yl)methyl)sulfanyl)-2-methylphenoxy)acetic acid co-treated with Acetaminophen] results in increased expression of CD163 mRNA (PMID 39617257)
- [Clofibrate co-treated with Acetaminophen] affects the expression of CD247 mRNA (PMID 17585979)
- PPARA affects the reaction [[Clofibrate co-treated with Acetaminophen] affects the expression of CD247 mRNA] (PMID 17585979)
- PANX1 gene mutant form inhibits the reaction [Acetaminophen results in increased expression of CD2AP mRNA] (PMID 29246445)
- [Clofibrate co-treated with Acetaminophen] affects the expression of CD36 mRNA (PMID 17585979)
- PPARA affects the reaction [[Clofibrate co-treated with Acetaminophen] affects the expression of CD36 mRNA] (PMID 17585979)
- MAP3K5 protein affects the reaction [Acetaminophen results in increased expression of CD3E mRNA] (PMID 18700144)
- [Clofibrate co-treated with Acetaminophen] affects the expression of CD4 mRNA (PMID 17585979)
- PPARA affects the reaction [[Clofibrate co-treated with Acetaminophen] affects the expression of CD4 mRNA] (PMID 17585979)
- CD44 gene polymorphism results in increased susceptibility to Acetaminophen (PMID 19416960)
- CD44 polymorphism results in increased susceptibility to Acetaminophen (PMID 22940726)
- CD59A gene polymorphism results in increased susceptibility to Acetaminophen (PMID 19416960)
- [Clofibrate co-treated with Acetaminophen] affects the expression of CD59A mRNA (PMID 17585979)
- PPARA affects the reaction [[Clofibrate co-treated with Acetaminophen] affects the expression of CD59A mRNA] (PMID 17585979)
- [Clofibrate co-treated with Acetaminophen] affects the expression of CD5L mRNA (PMID 17585979)
- PPARA affects the reaction [[Clofibrate co-treated with Acetaminophen] affects the expression of CD5L mRNA] (PMID 17585979)
- PANX1 gene mutant form inhibits the reaction [Acetaminophen results in increased expression of CD63 mRNA] (PMID 29246445)
- PANX1 gene mutant form inhibits the reaction [Acetaminophen results in increased expression of CD68 mRNA] (PMID 29246445)
- [Clofibrate co-treated with Acetaminophen] affects the expression of CD74 mRNA (PMID 17585979)
- PPARA affects the reaction [[Clofibrate co-treated with Acetaminophen] affects the expression of CD74 mRNA] (PMID 17585979)
- [Clofibrate co-treated with Acetaminophen] affects the expression of CD8B1 mRNA (PMID 17585979)
- PPARA affects the reaction [[Clofibrate co-treated with Acetaminophen] affects the expression of CD8B1 mRNA] (PMID 17585979)
- [Clofibrate co-treated with Acetaminophen] affects the expression of CDC25C mRNA (PMID 17585979)
- PPARA affects the reaction [[Clofibrate co-treated with Acetaminophen] affects the expression of CDC25C mRNA] (PMID 17585979)
- [Clofibrate co-treated with Acetaminophen] affects the expression of CDC34 mRNA (PMID 17585979)
- PPARA affects the reaction [[Clofibrate co-treated with Acetaminophen] affects the expression of CDC34 mRNA] (PMID 17585979)
- PANX1 gene mutant form inhibits the reaction [Acetaminophen results in increased expression of CDH17 mRNA] (PMID 29246445)
- O(2)-vinyl-1-(pyrrolidin-1-yl)diazen-1-ium-1,2-diolate inhibits the reaction [Acetaminophen results in increased expression of CDH5 mRNA] (PMID 12540782)
- [Clofibrate co-treated with Acetaminophen] affects the expression of CDK2 mRNA (PMID 17585979)
- PPARA affects the reaction [[Clofibrate co-treated with Acetaminophen] affects the expression of CDK2 mRNA] (PMID 17585979)
- Canertinib inhibits the reaction [Acetaminophen results in increased expression of CDK4 protein] (PMID 28123000)
- YAP1 gene mutant form promotes the reaction [Acetaminophen results in increased expression of CDK4 protein] (PMID 34546377)
- [Clofibrate co-treated with Acetaminophen] affects the expression of CDK5RAP3 mRNA (PMID 17585979)
- PPARA affects the reaction [[Clofibrate co-treated with Acetaminophen] affects the expression of CDK5RAP3 mRNA] (PMID 17585979)
- [Clofibrate co-treated with Acetaminophen] affects the expression of CDKL2 mRNA (PMID 17585979)
- PPARA affects the reaction [[Clofibrate co-treated with Acetaminophen] affects the expression of CDKL2 mRNA] (PMID 17585979)
- [Acetaminophen co-treated with Ozone] results in increased expression of CDKN1A mRNA (PMID 20123758)
- [Clofibrate co-treated with Acetaminophen] affects the expression of CDKN1A mRNA (PMID 17585979)
- [cobra venom factor co-treated with Acetaminophen] results in increased expression of CDKN1A mRNA (PMID 22319198)
- PPARA affects the reaction [[Clofibrate co-treated with Acetaminophen] affects the expression of CDKN1A mRNA] (PMID 17585979)
- schizandrol B inhibits the reaction [Acetaminophen results in increased activity of CDKN1A protein] (PMID 25319358)
- schizandrol B inhibits the reaction [Acetaminophen results in increased expression of CDKN1A protein] (PMID 25319358)
- SERPINE1 protein affects the reaction [Acetaminophen results in increased expression of CDKN1A mRNA] (PMID 18469330)
- MAP3K5 protein affects the reaction [Acetaminophen results in increased expression of CDS2 mRNA] (PMID 18700144)
- [Clofibrate co-treated with Acetaminophen] affects the expression of CDV3 mRNA (PMID 17585979)
- PPARA affects the reaction [[Clofibrate co-treated with Acetaminophen] affects the expression of CDV3 mRNA] (PMID 17585979)
- [Clofibrate co-treated with Acetaminophen] affects the expression of CEACAM1 mRNA (PMID 17585979)
- PPARA affects the reaction [[Clofibrate co-treated with Acetaminophen] affects the expression of CEACAM1 mRNA] (PMID 17585979)
- PANX1 gene mutant form inhibits the reaction [Acetaminophen results in decreased expression of CEBPA mRNA] (PMID 29246445)
- [Clofibrate co-treated with Acetaminophen] affects the expression of CEBPB mRNA (PMID 17585979)
- PPARA affects the reaction [[Clofibrate co-treated with Acetaminophen] affects the expression of CEBPB mRNA] (PMID 17585979)
- [Clofibrate co-treated with Acetaminophen] affects the expression of CEBPD mRNA (PMID 17585979)
- PPARA affects the reaction [[Clofibrate co-treated with Acetaminophen] affects the expression of CEBPD mRNA] (PMID 17585979)
- [Clofibrate co-treated with Acetaminophen] affects the expression of CELF2 mRNA (PMID 17585979)
- PPARA affects the reaction [[Clofibrate co-treated with Acetaminophen] affects the expression of CELF2 mRNA] (PMID 17585979)
- [Clofibrate co-treated with Acetaminophen] affects the expression of CER1 mRNA (PMID 17585979)
- PPARA affects the reaction [[Clofibrate co-treated with Acetaminophen] affects the expression of CER1 mRNA] (PMID 17585979)
- [CTH gene mutant form results in increased susceptibility to Acetaminophen] which results in increased expression of CES1C protein (PMID 25499718)
- [Clofibrate co-treated with Acetaminophen] affects the expression of CES1D mRNA (PMID 17585979)
- PANX1 gene mutant form inhibits the reaction [Acetaminophen results in decreased expression of CES1D mRNA] (PMID 29246445)
- PPARA affects the reaction [[Clofibrate co-treated with Acetaminophen] affects the expression of CES1D mRNA] (PMID 17585979)
- PANX1 gene mutant form inhibits the reaction [Acetaminophen results in decreased expression of CES1E mRNA] (PMID 29246445)
- PANX1 gene mutant form inhibits the reaction [Acetaminophen results in decreased expression of CES1F mRNA] (PMID 29246445)
- PANX1 gene mutant form inhibits the reaction [Acetaminophen results in decreased expression of CES1G mRNA] (PMID 29246445)
- PANX1 gene mutant form inhibits the reaction [Acetaminophen results in decreased expression of CES3A mRNA] (PMID 29246445)
- PANX1 gene mutant form inhibits the reaction [Acetaminophen results in decreased expression of CES3B mRNA] (PMID 29246445)
- [Clofibrate co-treated with Acetaminophen] affects the expression of CFH mRNA (PMID 17585979)
- PPARA affects the reaction [[Clofibrate co-treated with Acetaminophen] affects the expression of CFH mRNA] (PMID 17585979)
- PANX1 gene mutant form inhibits the reaction [Acetaminophen results in decreased expression of CFHR1 mRNA] (PMID 29246445)
- [Clofibrate co-treated with Acetaminophen] affects the expression of CFI mRNA (PMID 17585979)
- PPARA affects the reaction [[Clofibrate co-treated with Acetaminophen] affects the expression of CFI mRNA] (PMID 17585979)
- CHAC2 protein promotes the reaction [naringin inhibits the reaction [Acetaminophen results in decreased expression of SOD2 protein]] (PMID 35166444, 35179299)
- CHAC2 protein promotes the reaction [naringin inhibits the reaction [Acetaminophen results in increased expression of JUN protein]] (PMID 35166444)
- CHAC2 protein promotes the reaction [naringin promotes the reaction [Acetaminophen results in increased expression of HMOX1 protein]] (PMID 35166444, 35179299)
- CHAC2 protein promotes the reaction [naringin promotes the reaction [Acetaminophen results in increased expression of NFE2L2 protein]] (PMID 35166444, 35179299)
- naringin inhibits the reaction [Acetaminophen results in decreased expression of CHAC2 protein] (PMID 35166444, 35179299)
- [Clofibrate co-treated with Acetaminophen] affects the expression of CHAF1B mRNA (PMID 17585979)
- PPARA affects the reaction [[Clofibrate co-treated with Acetaminophen] affects the expression of CHAF1B mRNA] (PMID 17585979)
- [Clofibrate co-treated with Acetaminophen] affects the expression of CHCHD10 mRNA (PMID 17585979)
- PPARA affects the reaction [[Clofibrate co-treated with Acetaminophen] affects the expression of CHCHD10 mRNA] (PMID 17585979)
- [Clofibrate co-treated with Acetaminophen] affects the expression of CHCHD3 mRNA (PMID 17585979)
- PPARA affects the reaction [[Clofibrate co-treated with Acetaminophen] affects the expression of CHCHD3 mRNA] (PMID 17585979)
- [Clofibrate co-treated with Acetaminophen] affects the expression of CHCHD6 mRNA (PMID 17585979)
- PPARA affects the reaction [[Clofibrate co-treated with Acetaminophen] affects the expression of CHCHD6 mRNA] (PMID 17585979)
- [Clofibrate co-treated with Acetaminophen] affects the expression of CHD4 mRNA (PMID 17585979)
- PPARA affects the reaction [[Clofibrate co-treated with Acetaminophen] affects the expression of CHD4 mRNA] (PMID 17585979)
- MAP3K5 protein affects the reaction [Acetaminophen results in increased expression of CHIL3 mRNA] (PMID 18700144)
- PANX1 gene mutant form inhibits the reaction [Acetaminophen results in increased expression of CHIL3 mRNA] (PMID 29246445)
- MAP3K5 protein affects the reaction [Acetaminophen results in increased expression of CHIL4 mRNA] (PMID 18700144)
- [Clofibrate co-treated with Acetaminophen] affects the expression of CHKA mRNA (PMID 17585979)
- MAP3K5 protein affects the reaction [Acetaminophen results in increased expression of CHKA mRNA] (PMID 18700144)
- PANX1 gene mutant form promotes the reaction [Acetaminophen results in increased expression of CHKA mRNA] (PMID 29246445)
- PPARA affects the reaction [[Clofibrate co-treated with Acetaminophen] affects the expression of CHKA mRNA] (PMID 17585979)
- [Clofibrate co-treated with Acetaminophen] affects the expression of CHKB mRNA (PMID 17585979)
- PPARA affects the reaction [[Clofibrate co-treated with Acetaminophen] affects the expression of CHKB mRNA] (PMID 17585979)
- [Clofibrate co-treated with Acetaminophen] affects the expression of CHPT1 mRNA (PMID 17585979)
- PPARA affects the reaction [[Clofibrate co-treated with Acetaminophen] affects the expression of CHPT1 mRNA] (PMID 17585979)
- [Clofibrate co-treated with Acetaminophen] affects the expression of CHRNB2 mRNA (PMID 17585979)
- PPARA affects the reaction [[Clofibrate co-treated with Acetaminophen] affects the expression of CHRNB2 mRNA] (PMID 17585979)
- PANX1 gene mutant form inhibits the reaction [Acetaminophen results in decreased expression of CIB3 mRNA] (PMID 29246445)
- PANX1 gene mutant form inhibits the reaction [Acetaminophen results in decreased expression of CISD1 mRNA] (PMID 29246445)
- [Clofibrate co-treated with Acetaminophen] affects the expression of CKAP2 mRNA (PMID 17585979)
- PPARA affects the reaction [[Clofibrate co-treated with Acetaminophen] affects the expression of CKAP2 mRNA] (PMID 17585979)
- MAP3K5 protein affects the reaction [Acetaminophen results in increased expression of CLASP1 mRNA] (PMID 18700144)
- [Clofibrate co-treated with Acetaminophen] affects the expression of CLCN1 mRNA (PMID 17585979)
- PPARA affects the reaction [[Clofibrate co-treated with Acetaminophen] affects the expression of CLCN1 mRNA] (PMID 17585979)
- [Clofibrate co-treated with Acetaminophen] affects the expression of CLDN6 mRNA (PMID 17585979)
- PPARA affects the reaction [[Clofibrate co-treated with Acetaminophen] affects the expression of CLDN6 mRNA] (PMID 17585979)
- PANX1 gene mutant form promotes the reaction [Acetaminophen results in decreased expression of CLEC2D mRNA] (PMID 29246445)
- [Clofibrate co-treated with Acetaminophen] affects the expression of CLEC4F mRNA (PMID 17585979)
- PPARA affects the reaction [[Clofibrate co-treated with Acetaminophen] affects the expression of CLEC4F mRNA] (PMID 17585979)
- [Clofibrate co-treated with Acetaminophen] affects the expression of CLN6 mRNA (PMID 17585979)
- PPARA affects the reaction [[Clofibrate co-treated with Acetaminophen] affects the expression of CLN6 mRNA] (PMID 17585979)
- PANX1 gene mutant form inhibits the reaction [Acetaminophen results in increased expression of CLPTM1L mRNA] (PMID 29246445)
- [Clofibrate co-treated with Acetaminophen] affects the expression of CMBL mRNA (PMID 17585979)
- PANX1 gene mutant form inhibits the reaction [Acetaminophen results in decreased expression of CMBL mRNA] (PMID 29246445)
- PPARA affects the reaction [[Clofibrate co-treated with Acetaminophen] affects the expression of CMBL mRNA] (PMID 17585979)
- [Clofibrate co-treated with Acetaminophen] affects the expression of CNTN1 mRNA (PMID 17585979)
- PPARA affects the reaction [[Clofibrate co-treated with Acetaminophen] affects the expression of CNTN1 mRNA] (PMID 17585979)
- [Clofibrate co-treated with Acetaminophen] affects the expression of COL17A1 mRNA (PMID 17585979)
- PPARA affects the reaction [[Clofibrate co-treated with Acetaminophen] affects the expression of COL17A1 mRNA] (PMID 17585979)
- [Clofibrate co-treated with Acetaminophen] affects the expression of COL18A1 mRNA (PMID 17585979)
- PPARA affects the reaction [[Clofibrate co-treated with Acetaminophen] affects the expression of COL18A1 mRNA] (PMID 17585979)
- andrographolide inhibits the reaction [Acetaminophen results in increased expression of COL1A1 mRNA] (PMID 29355602)
- [Clofibrate co-treated with Acetaminophen] affects the expression of COL1A1 mRNA (PMID 17585979)
- EGR1 protein affects the reaction [Acetaminophen results in increased expression of COL1A1 mRNA] (PMID 28286204)
- NFE2L2 gene mutant form promotes the reaction [Acetaminophen results in increased expression of COL1A1 mRNA] (PMID 29355602)
- PPARA affects the reaction [[Clofibrate co-treated with Acetaminophen] affects the expression of COL1A1 mRNA] (PMID 17585979)
- andrographolide inhibits the reaction [Acetaminophen results in increased expression of COL1A2 mRNA] (PMID 29355602)
- [EGR1 protein affects the susceptibility to Acetaminophen] which affects the expression of COL1A2 mRNA (PMID 28286204)
- NFE2L2 gene mutant form promotes the reaction [Acetaminophen results in increased expression of COL1A2 mRNA] (PMID 29355602)
- andrographolide inhibits the reaction [Acetaminophen results in increased expression of COL3A1 mRNA] (PMID 29355602)
- EGR1 protein affects the reaction [Acetaminophen results in increased expression of COL3A1 mRNA] (PMID 28286204)
- MAP3K5 protein affects the reaction [Acetaminophen results in increased expression of COL3A1 mRNA] (PMID 18700144)
- NFE2L2 gene mutant form promotes the reaction [Acetaminophen results in increased expression of COL3A1 mRNA] (PMID 29355602)
- [Clofibrate co-treated with Acetaminophen] affects the expression of COPB2 mRNA (PMID 17585979)
- PPARA affects the reaction [[Clofibrate co-treated with Acetaminophen] affects the expression of COPB2 mRNA] (PMID 17585979)
- MAP3K5 protein affects the reaction [Acetaminophen results in increased expression of COPG1 mRNA] (PMID 18700144)
- [Clofibrate co-treated with Acetaminophen] affects the expression of COPS6 mRNA (PMID 17585979)
- PPARA affects the reaction [[Clofibrate co-treated with Acetaminophen] affects the expression of COPS6 mRNA] (PMID 17585979)
- PANX1 gene mutant form inhibits the reaction [Acetaminophen results in increased expression of COPZ1 mRNA] (PMID 29246445)
- [Clofibrate co-treated with Acetaminophen] affects the expression of COPZ2 mRNA (PMID 17585979)
- PPARA affects the reaction [[Clofibrate co-treated with Acetaminophen] affects the expression of COPZ2 mRNA] (PMID 17585979)
- [Clofibrate co-treated with Acetaminophen] affects the expression of COQ4 mRNA (PMID 17585979)
- PPARA affects the reaction [[Clofibrate co-treated with Acetaminophen] affects the expression of COQ4 mRNA] (PMID 17585979)
- PANX1 gene mutant form inhibits the reaction [Acetaminophen results in increased expression of COQ8B mRNA] (PMID 29246445)
- [Clofibrate co-treated with Acetaminophen] affects the expression of COQ9 mRNA (PMID 17585979)
- PPARA affects the reaction [[Clofibrate co-treated with Acetaminophen] affects the expression of COQ9 mRNA] (PMID 17585979)
- [Clofibrate co-treated with Acetaminophen] affects the expression of COX17 mRNA (PMID 17585979)
- PPARA affects the reaction [[Clofibrate co-treated with Acetaminophen] affects the expression of COX17 mRNA] (PMID 17585979)
- [Clofibrate co-treated with Acetaminophen] affects the expression of COX6A1 mRNA (PMID 17585979)
- PPARA affects the reaction [[Clofibrate co-treated with Acetaminophen] affects the expression of COX6A1 mRNA] (PMID 17585979)
- [Clofibrate co-treated with Acetaminophen] affects the expression of COX6B2 mRNA (PMID 17585979)
- PPARA affects the reaction [[Clofibrate co-treated with Acetaminophen] affects the expression of COX6B2 mRNA] (PMID 17585979)
- [Clofibrate co-treated with Acetaminophen] affects the expression of COX6C mRNA (PMID 17585979)
- PPARA affects the reaction [[Clofibrate co-treated with Acetaminophen] affects the expression of COX6C mRNA] (PMID 17585979)
- [Clofibrate co-treated with Acetaminophen] affects the expression of COX7A1 mRNA (PMID 17585979)
- PPARA affects the reaction [[Clofibrate co-treated with Acetaminophen] affects the expression of COX7A1 mRNA] (PMID 17585979)
- [Clofibrate co-treated with Acetaminophen] affects the expression of CPOX mRNA (PMID 17585979)
- PPARA affects the reaction [[Clofibrate co-treated with Acetaminophen] affects the expression of CPOX mRNA] (PMID 17585979)
- [Clofibrate co-treated with Acetaminophen] affects the expression of CPS1 mRNA (PMID 17585979)
- [CTH gene mutant form results in increased susceptibility to Acetaminophen] which results in increased expression of CPS1 protein (PMID 25499718)
- PPARA affects the reaction [[Clofibrate co-treated with Acetaminophen] affects the expression of CPS1 mRNA] (PMID 17585979)
- [(4-(((2-(3-fluoro-4-(trifluoromethyl)phenyl)-4-methyl-1,3-thiazol-5-yl)methyl)sulfanyl)-2-methylphenoxy)acetic acid co-treated with Acetaminophen] results in increased expression of CPT1A mRNA (PMID 39617257)
- [Clofibrate co-treated with Acetaminophen] affects the expression of CPT2 mRNA (PMID 17585979)
- PPARA affects the reaction [[Clofibrate co-treated with Acetaminophen] affects the expression of CPT2 mRNA] (PMID 17585979)
- [Clofibrate co-treated with Acetaminophen] affects the expression of CR1L mRNA (PMID 17585979)
- PPARA affects the reaction [[Clofibrate co-treated with Acetaminophen] affects the expression of CR1L mRNA] (PMID 17585979)
- [Clofibrate co-treated with Acetaminophen] affects the expression of CRAT mRNA (PMID 17585979)
- PPARA affects the reaction [[Clofibrate co-treated with Acetaminophen] affects the expression of CRAT mRNA] (PMID 17585979)
- Carnosine inhibits the reaction [Acetaminophen results in increased expression of CRP protein] (PMID 19799668)
- Rosiglitazone inhibits the reaction [Acetaminophen results in increased secretion of CRP protein] (PMID 27866976)
- [Clofibrate co-treated with Acetaminophen] affects the expression of CRY1 mRNA (PMID 17585979)
- PPARA affects the reaction [[Clofibrate co-treated with Acetaminophen] affects the expression of CRY1 mRNA] (PMID 17585979)
- [Clofibrate co-treated with Acetaminophen] affects the expression of CSF2RB mRNA (PMID 17585979)
- PPARA affects the reaction [[Clofibrate co-treated with Acetaminophen] affects the expression of CSF2RB mRNA] (PMID 17585979)
- [Clofibrate co-treated with Acetaminophen] affects the expression of CSNK1D mRNA (PMID 17585979)
- PPARA affects the reaction [[Clofibrate co-treated with Acetaminophen] affects the expression of CSNK1D mRNA] (PMID 17585979)
- [Clofibrate co-treated with Acetaminophen] affects the expression of CSRP3 mRNA (PMID 17585979)
- PPARA affects the reaction [[Clofibrate co-treated with Acetaminophen] affects the expression of CSRP3 mRNA] (PMID 17585979)
- Rotenone inhibits the reaction [Acetaminophen results in increased expression of CST3 protein] (PMID 30099449)
- CTH gene mutant form results in increased susceptibility to Acetaminophen (PMID 25499718)
- [CTH gene mutant form results in increased susceptibility to Acetaminophen] which affects the expression of EEF2 protein (PMID 25499718)
- [CTH gene mutant form results in increased susceptibility to Acetaminophen] which results in decreased expression of DHDH protein (PMID 25499718)
- [CTH gene mutant form results in increased susceptibility to Acetaminophen] which results in decreased expression of EIF5A protein (PMID 25499718)
- [CTH gene mutant form results in increased susceptibility to Acetaminophen] which results in decreased expression of FBP1 protein (PMID 25499718)
- [CTH gene mutant form results in increased susceptibility to Acetaminophen] which results in decreased expression of GSTM1 protein (PMID 25499718)
- [CTH gene mutant form results in increased susceptibility to Acetaminophen] which results in decreased expression of GSTP1 protein (PMID 25499718)
- [CTH gene mutant form results in increased susceptibility to Acetaminophen] which results in decreased expression of GSTT1 protein (PMID 25499718)
- [CTH gene mutant form results in increased susceptibility to Acetaminophen] which results in decreased expression of GSTZ1 protein (PMID 25499718)
- [CTH gene mutant form results in increased susceptibility to Acetaminophen] which results in decreased expression of HAAO protein (PMID 25499718)
- [CTH gene mutant form results in increased susceptibility to Acetaminophen] which results in decreased expression of HPD protein (PMID 25499718)
- [CTH gene mutant form results in increased susceptibility to Acetaminophen] which results in decreased expression of INMT protein (PMID 25499718)
- [CTH gene mutant form results in increased susceptibility to Acetaminophen] which results in decreased expression of KRT8 protein (PMID 25499718)
- [CTH gene mutant form results in increased susceptibility to Acetaminophen] which results in decreased expression of LDHA protein (PMID 25499718)
- [CTH gene mutant form results in increased susceptibility to Acetaminophen] which results in decreased expression of MAT1A protein (PMID 25499718)
- [CTH gene mutant form results in increased susceptibility to Acetaminophen] which results in decreased expression of PAH protein (PMID 25499718)
- [CTH gene mutant form results in increased susceptibility to Acetaminophen] which results in decreased expression of PGAM1 protein (PMID 25499718)
